Organism: Homo sapiens
Source: DIANA-TarBase

Experimentally supported targets (359):
FRS2, EIF2S1, TBC1D20, GPATCH2, C2CD4A, RUFY2, DCAF10, ZNF724, SLC36A1, SEMA6D, EHBP1, PRXL2C, FMNL3, COPS2, CNEP1R1, PRRX1, ZNFX1, KDM6B, RHOC, DDX23, M6PR, MOB1A, BOD1L1, ZNF770, KIAA0232,
PTPN4, JOSD1, ZNF592, BNIP2, MKNK2, MTCL2, IRS1, FBXO22, UGCG, NBL1, KPNA2, BTG1, KANK2, DNAJC28, NCOA3, HSPA8, MYLIP, BTG2, HMMR, KIRREL1, FRMD4A, SLC52A3, NUCLEOLIN, IER3, SNX9,
IRF9, UQCRQ, ZBTB18, TP53INP1, LAMP3, CDKN1A, NUP58, EFCAB14, NABP1, NLK, GSPT2, LIN54, ARL1, AHNAK, VHL, SEPTIN2, CCT2, ATL3, CLIP4, BMP2K, PREPL, LPXN, MTHFD1, ZNF800, NPAT,
AHCTF1, ZBTB7A, TAOK3, RLIM, KLF12, TFAM, ABAT, NAPB, ATP13A3, SMU1, CSRNP3, TAGAP, SEC14L1, STK11, CLTC, CYBRD1, SH3RF1, FNDC3B, DNAJB11, DDX39B, RAB5B, TTC9, PLXNA1, MAST2, NUCKS1,
CORO1C, CCNG2, FRMPD4, JCAD, MACC1, RAB8B, FAM167A, STK38, MED17, EEIG1, SGMS1, PFKP, SMAD5, CRIM1, ATXN1, PPP2R3A, RCAN1, MMADHC, RASA2, CARD8, ING3, NFAT5, RBM12, FEM1C, RAB22A,
COX8A, ZMPSTE24, ZNF337, ARHGEF6, PRRC2C, RB1, ZNF880, SBNO1, CSNK1A1, PLEKHO2, GGNBP2, BTG3, ZFYVE26, PREX1, ZDHHC20, CELF2, PKD2, ALG13, CAV1, UBE3C, NDN, LITAF, VAPB, CLPTM1, NIBAN1,
KLHL28, EXOC1, RBM12B, ZNF81, TRIP12, AAK1, UQCRFS1, RBP1, UBR4, ATP2B1, DUSP2, KLF3, EIF4A2, DUSP18, SGTB, CCDC71L, ABCD2, KLHL7, AKTIP, ATP9A, VEGFA, STRN, ENPP5, TNRC6B, GIGYF1,
FMN2, JMY, KDM2A, IFI44L, PPP1R12B, KLHL9, PHAF1, ELOA, HBP1, B2M, MAP3K8, CROT, OTUD1, PLXDC2, ENSG00000138041, SOWAHC, ANKIB1, NR2C2, TMEM200C, GPR137B, CNOT4, REV3L, SOD2, GAN, PPP6C,
SEMA7A, ULK1, SASH1, SOCS5, ZBTB4, BEND4, LZIC, TMEM25, ANKRD52, BTN3A1, KATNAL1, PHLDA1, CBX7, GLO1, LAPTM4A, HVCN1, FAM228B, PDPK1, MACF1, INIP, REEP3, PPARD, MAPK1, MAP3K2, NPLOC4,
KLF10, BMAL2, COQ10B, C6orf120, NUDT3, EEF1A1, RNH1, ERAP1, EGR1, ATP6V1G1, PPP3CC, CCDC137, DNPH1, TNFAIP3, ADAM9, ANKFY1, RRM2, MOB1B, ANKRD11, SLC7A11, FAM222B, PALLD, SESN1, ATG16L1, MYL6,
AGPAT3, PIP4K2A, NIPBL, ZNF717, CDCP1, NTN4, CRY2, IL6ST, SCO1, ZFYVE21, NHLRC3, FSTL1, ZBTB33, LMBR1, LDLRAP1, STARD7, TMEM127, ACIN1, VASH2, SGPL1, CXCL8, TSG101, RANBP2, SIPA1L1, ZMYND8,
E2F1, IRF1, F13A1, ZNF827, KLHL2, SLC71A1, KRT10, RPL7, SAMD9L, MAGT1, CNOT6, UBAP2L, MRPL51, SH3PXD2A, C9orf40, CCND1, TGFBR2, LNPEP, TRIM8, ARL4A, PRKAR1A, RBL2, UNC119B, ABHD2, RASD1,
PLSCR4, DYRK3, MAST4, KMT5B, WDR37, KCMF1, CCND2, SEMA4G, DAZAP2, PIK3R1, AKAP11, TBC1D2B, LIMK1, SSR3, ITGB8, CRK, WEE1, HYCC2, MSI2, PKD1, DNAJC27, MIDN, DGKH, PCYT1A, FEZ2,
NSD1, RORA, NIPA1, EPAS1, RUNX3, MAP3K9, HYOU1, LTBP1, SLC30A1, RASSF3, RPRD2, XIAP, ACSL4, EZH1, ZC3H12C, CBFB, RPS11, LRCH1, GSPT1, NMD3, USP3, GPR63, ADAT2, EGLN3, IPO7,
SOCS1, RBM47, FLAD1, CMKLR1, TXNIP, CBX5, CD46, DVL3, ASAP2

microRNA: hsa-miR-106b-5p
